A compound

Properties
  Formula: C6H15O2PS3
  Exact mass: 245.9972
  Mol weight: 246.36

Classification
  Pesticides > Pesticides > Insecticides > Organophosphorus insecticides

Name of this compound: Thiometon
KEGG compound C18665

Cross-references
  CAS: 640-15-3
  PubChem: 124489339
  ChEBI: 38962
  KNApSAcK: C00018849
